Organism: Homo sapiens
Source: TFcensus, tissue

Members (48):
ATF3, BHLHE40, CUX1, ELF4, EPAS1, ETS2, FOS, FOSL2, FOXF1, FOXF2, FOXO3, GATA6, HES1, HEY1, HLX, HOXA5, ID1, ID3, IRF1, IRF7, IRF8, JUN, JUND, KLF11, KLF13, KLF4, KLF6, KLF9, MAFB, MAFF, MAX, MXD4, NFIC, NKX2-1, NR1H2, NR2F2, OVOL2, RUNX3, SOX17, SP2, SPI1, TBX2, TCF21, TCF7L2, TSC22D3, ZBTB16, ZFP36L2, ZNF395

Category: lung